A glycan

Properties:
- Mass: 894.8
- Composition: (Gal)2 (GalNAc)1 (GlcNAc)1 (LFuc)1

This glycan is (Gal)2 (GalNAc)1 (GlcNAc)1 (LFuc)1.
KEGG glycan G07067

Cross-references:
- CCSD
- GlyTouCan: G61072JZ
- JCGGDB: JCGG-STR012921
